Reaction: (1S,2S)-1,2-dihydronaphthalene-1,2-diol (MNXM13497) + H(+) (MNXM1) + O2 (MNXM735438) + NADPH (MNXM738702) = NADP(+) (MNXM5) + 1,2-dihydroxy-3,4-epoxy-1,2,3,4-tetrahydronaphthalene (MNXM9529) + H2O (WATER)
Mass and charge balanced.
Compounds:
- (1S,2S)-1,2-dihydronaphthalene-1,2-diol (MNXM13497; chebi:28809), C10H10O2, charge 0, SMILES O[C@H]1C=CC2=C(C=CC=C2)[C@@H]1O
- H(+) (MNXM1; mnx:PROTON), H, charge 1, SMILES [H+]
- O2 (MNXM735438; chebi:15379), O2, charge 0, SMILES O=O
- NADPH (MNXM738702; chebi:57783), C21H26N7O17P3, charge -4, SMILES NC(=O)C1=CN([C@@H]2O[C@H](COP(=O)([O-])OP(=O)([O-])OC[C@H]3O[C@@H](N4C=NC5=C4N=CN=C5N)[C@H](OP(=O)([O-])[O-])[C@@H]3O)[C@@H](O)[C@H]2O)C=CC1
- NADP(+) (MNXM5; chebi:58349), C21H25N7O17P3, charge -3, SMILES NC(=O)C1=CC=C[N+]([C@@H]2O[C@H](COP(=O)([O-])OP(=O)([O-])OC[C@H]3O[C@@H](N4C=NC5=C4N=CN=C5N)[C@H](OP(=O)([O-])[O-])[C@@H]3O)[C@@H](O)[C@H]2O)=C1
- 1,2-dihydroxy-3,4-epoxy-1,2,3,4-tetrahydronaphthalene (MNXM9529; chebi:34048), C10H10O3, charge 0, SMILES OC1C2=CC=CC=C2C2OC2C1O
- H2O (WATER; mnx:WATER), H2O, charge 0, SMILES [H]O[H]

The same reaction in each source database:
- ModelSEED: NADPH + O2 + H+ + trans-1,2-Dihydronaphthalene-1,2-diol = H2O + NADP + 1,2-Dihydroxy-3,4-epoxy-1,2,3,4-tetrahydronaphthalene

Names: 1,2-Dihydronaphthalene-1,2-diol, NADPH:oxygen oxidoreductase (RH-hydroxylating or -epoxidizing); R07016

Source identifiers: ModelSEED rxn15650
MetaNetX MNXR173511
